CDP-diacylglycerol degradation in Mycobacterium bovis (strain BCG / Pasteur 1173P2)

Class: Phospholipid metabolism

Sub-pathway: phosphatidate from CDP-diacylglycerol
Step 1 of 1: CDP-diacylglycerol pyrophosphatase, gene cdh (BCG_2305), UniProt A1KKY1, EC 3.6.1.26
  a CDP-1,2-diacyl-sn-glycerol + H2O = a 1,2-diacyl-sn-glycero-3-phosphate + CMP + 2 H(+) [RHEA:15221]
  Location: Cell membrane; Single-pass membrane protein
  Evidence for the pathway: by sequence model
